A tailoring enzyme of natural product biosynthesis.

Organism: Rhodocybe pseudopiperita
Cluster: pleuromutilin (MIBiG BGC0002181)
Cofactors: Heme, Fe
Entry pending

Reaction 1: hydroxylation. Hydroxylation
  C=C[C@]1(C)C[C@@H](O)[C@]2(C)[C@H](C)CC[C@]3(CCC[C@H]32)[C@@H](C)C1 => C=C[C@]1(C)C[C@@H](O)[C@]2(C)[C@H](C)CC[C@]3(CCC[C@H]32)[C@@H](C)[C@@H]1O (Conversion of premutilin to 11-hydroxypremutilin) [intermediate]
  reaction SMARTS: [#6:1]=[#6:2]-[#6@:3]1(-[#6:21]-[#6@:19](\[#6:20])-[#6@:14]23-[#6@:18](-[#6@:8](-[#6@@:10](-[#6:12]-[#6:13]/2)\[#6:11])(/[#6:9])-[#6@:6](\[#8:7])-[#6:5]-1)/[#6:17]-[#6:16]-[#6:15]-3)\[#6:4]>>[#6:1]=[#6:2]-[#6@:3]1(-[#6@@:21](/[#8])-[#6@:19](\[#6:20])-[#6@:14]23-[#6@:18](-[#6@:8](-[#6@@:10](-[#6:12]-[#6:13]/2)\[#6:11])(/[#6:9])-[#6@:6](\[#8:7])-[#6:5]-1)/[#6:17]-[#6:16]-[#6:15]-3)\[#6:4]
  evidence: Heterologous expression; doi:10.1038/s41467-017-01659-1, doi:10.1002/cbic.201700434
Reaction 2: hydroxylation. Hydroxylation
  C=C[C@]1(C)C[C@@H](O)[C@]2(C)[C@H](C)CC[C@]3(CC[C@@H](O)[C@H]32)[C@@H](C)C1 => C=C[C@]1(C)C[C@@H](O)[C@]2(C)[C@H](C)CC[C@]3(CC[C@@H](O)[C@H]32)[C@@H](C)[C@@H]1O (Conversion of 3-hydroxypremutilin to 3,11-hydroxypremutilin) [intermediate]
  reaction SMARTS: [#6:1]=[#6:2]-[#6@:3]1(-[#6:22]-[#6@:20](\[#6:21])-[#6@:14]23-[#6@:19](-[#6@:8](-[#6@@:10](-[#6:12]-[#6:13]/2)\[#6:11])(/[#6:9])-[#6@:6](\[#8:7])-[#6:5]-1)/[#6@:17](/[#8:18])-[#6:16]-[#6:15]-3)\[#6:4]>>[#6:1]=[#6:2]-[#6@:3]1(-[#6@@:22](/[#8])-[#6@:20](\[#6:21])-[#6@:14]23-[#6@:19](-[#6@:8](-[#6@@:10](-[#6:12]-[#6:13]/2)\[#6:11])(/[#6:9])-[#6@:6](\[#8:7])-[#6:5]-1)/[#6@:17](/[#8:18])-[#6:16]-[#6:15]-3)\[#6:4]
  evidence: Heterologous expression; doi:10.1039/d2sc06638f

References: doi:10.1038/s41467-017-01659-1, doi:10.1002/cbic.201700434, doi:10.1038/srep25202, doi:10.1039/d2sc06638f

The enzyme is Ple5/PLE5_RHOPP, Cytochrome P450 (MITE MITE0000179; uniprot A0A6S6QPY4, genpept BCI98773.1).